Pathway figure: Anti-tumor role of cGAS-STING pathway
Paper: The cGAS-STING pathway in cancer immunity: dual roles, therapeutic strategies, and clinical challenges. Beilei Yue, et al. Essays Biochem. 2025 Mar;69(2). PMC12204001, F2
Automatic matches of the figure's words to Homo sapiens gene names (unchecked): CGAS, PTMS, CXCL10, CXCL11, MICA, MICB, CD86, CD28

Caption: Aberrant cytoplasmic DNA activates the cGAS-STING pathway in DCs to induce the production of interferon (IFN) and increase the expression of major histocompatibility complex I (MHC I) and CD86 molecules on the DC surface. Activated DCs promote cross-presentation of tumor antigen to T cells, which further activates T cells and exerts anti-tumor effects. Mass production of IFNs also up-regulates immunosuppressive factors such as PD-L1 on the tumor surface, so combination therapy with synergistic ICB therapy is required. Activation of STING promotes macrophage maturation and migration to the tumor site, exhibiting potent phagocytic activity and increasing levels of CXCL10, CXCL11, and TNF-α. The cGAS-STING signaling pathway also up-regulates the expression of the natural killer group 2 member D (NKG2D) ligand on tumor cells, which binds to NKG2D receptors on NK cells, thus enhancing NK cell-mediated tumor cell killing. And there are three main ways to effectively activate cGAS-STING pathway. Direct activation using STING agonists such as CDNs, or introduction of exogenous DNA into the tumor. The cGAS or STING activity can be regulated by PTMs. The second strategy is to modulate the TME, such as targeting tumor metabolism or suppressive pathways with specific inhibitors. It can also activate cGAS-STING by increasing the activity of immune cells, such as STING agonists in combination with ICBs. Created with Figdraw. CDNs, cyclic dinucleotides; cGAS-STING, cyclic GMP-AMP synthase–stimulator of interferon genes; DCs, dendritic cells; ICBs, immune checkpoint blockades; PTMs, post-translational modifications; TME, tumor microenvironment
